SAE1 (SUMO1 activating enzyme subunit 1)
Signalling relations curated in SPIKE. Organism: Homo sapiens.

- Upstream: MYC activates (+) SAE1 by transcription regulation. MYC putative target genes [Zeller 2006, PMID 17093053]
- Upstream: ATR regulates (effect not stated) SAE1 by phosphorylation. Stokes et al (Comb Lab) [Stokes 2007, PMID 18077418]
- Upstream: ATM regulates (effect not stated) SAE1 by phosphorylation [Matsuoka 2007, PMID 17525332]
- Interacts with: UNC79 (IP) [PMID 17353931]; CYP1B1 (IP) [PMID 17353931]; TP53 (IP) [PMID 15327968]; TRAF6 (IP) [PMID 17353931]; UBA2 (IP) [PMID 16189514, 17353931]; SUMO3 (IP) [PMID 17353931]; IKBKE (IP) [PMID 17353931]; FKBP4 (IP) [PMID 17353931]; UBE2I (IP) [PMID 17353931]